Curated chemical-gene interactions, Comparative Toxicogenomics Database
Organism: Rattus norvegicus

Effects on cell and tissue processes:
- the compound results in decreased regulation of heart rate, in Cardiovascular System (PMID 2129292)

Compound: Ajmaline (MeSH D000404)
